Photosynthetic electron transport
Potential and Challenges of Improving Photosynthesis in Algae. Valeria Vecchi, et al. Plants (Basel). 2020 Jan;9(1):67. PMC7020468, F1

Schematic representation of photosynthetic electron transport. Arrangement of Photosystem I (PSI), Photosystem II (PSII), cytochrome b6f and adenosine triphosphate (ATP) synthase complexes within the thylakoid membranes is shown. The light-driven water splitting reaction leads to O2 evolution and originates linear electron transport (LET), indicated with black arrows, from water to nicotinamide adenine dinucleotide phosphate (NADP+), which is coupled to proton translocation from stroma into the luminal side of thylakoids during the light phase. The electrochemical gradient formed is used by the ATP synthase to produce ATP from Adenosine diphosphate (ADP) and Pi in the stroma. The NADPH and ATP formed during the light phase drive the Calvin–Benson–Bassham cycle reactions in the stroma. Two pathways of cyclic electron transport (CET) around PSI are indicated with red (Ferredoxin-dependent pathway) and green (NDA2-dependent pathway) arrows, respectively.
